Ortholog: beta-1,4-galactosyltransferase 2
KEGG ortholog K07967
Symbol: B4GALT2
EC: 2.4.1.22, 2.4.1.90, 2.4.1.38, 2.4.1.-

Reactions catalysed
  UDP-alpha-D-galactose + D-Glucose <=> UDP + Lactose (R00503)
  UDP-D-galactose + Lc3Cer <=> UDP + Paragloboside (R05977)
  2 UDP-D-galactose + Core fucose <=> 2 UDP + G00017 (R05989)
  UDP-D-galactose + D-Glucose <=> Lactose + UDP (R06067)
  UDP-D-galactose + G13053 <=> UDP + G13054 (R09299)

Pathways
  Galactose metabolism (map00052)
  N-Glycan biosynthesis (map00510)
  Various types of N-glycan biosynthesis (map00513)
  Other types of O-glycan biosynthesis (map00514)
  Mannose type O-glycan biosynthesis (map00515)
  Glycosaminoglycan biosynthesis - keratan sulfate (map00533)
  Glycosphingolipid biosynthesis - lacto and neolacto series (map00601)
  Metabolic pathways (map01100)

Modules
  Glycosphingolipid biosynthesis, neolacto-series, LacCer => nLc4Cer (M00071)
  N-glycan biosynthesis, complex type (M00075)

Functional classification
  KEGG Orthology (KO) > Brite Hierarchies > Protein families: metabolism > Glycosyltransferases
  Enzymes > 2. Transferases > 2.4  Glycosyltransferases > 2.4.1  Hexosyltransferases > 2.4.1.22  lactose synthase
  Enzymes > 2. Transferases > 2.4  Glycosyltransferases > 2.4.1  Hexosyltransferases > 2.4.1.38  beta-N-acetylglucosaminylglycopeptide beta-1,4-galactosyltransferase
  Enzymes > 2. Transferases > 2.4  Glycosyltransferases > 2.4.1  Hexosyltransferases > 2.4.1.90  N-acetyllactosamine synthase
  Glycosyltransferases > Glycan extension > Type 2 chain/Poly-N-acetyllactosamine
  Glycosyltransferase reactions [br08203.html] > Galactosyltransferase reactions

Genes in model organisms
  Homo sapiens (human): B4GALT2
  Mus musculus (house mouse): B4galt2
  Rattus norvegicus (rat): B4galt2
  Danio rerio (zebrafish): b4galt2

Cross-references
  GO: 0004461 0003945 0003831
  CAZy: GT7

References
  Guo S et al. Galactosylation of N-linked oligosaccharides by human beta-1,4-galactosyltransferases I, II, III, IV, V, and VI expressed in Sf-9 cells. Glycobiology 11:813-20 (2001) doi:10.1093/glycob/11.10.813
